Proposed model of Tiam1 and IRSp53 signaling
Tiam1-IRSp53 Complex Formation Directs Specificity of Rac-Mediated Actin Cytoskeleton Regulation . Beth A. Connolly, et al. Mol Cell Biol. 2005 Jun;25(11):4602-4614. PMC1140638, FIG. 8

Proposed model of Tiam1 and IRSp53 signaling. IRSp53 links Tiam1/Rac signaling to actin. IRSp53 has a role in multiple pathways involving actin dynamics through interaction with at least two scaffold proteins and two Rho family GTPases. Tiam1 directs IRSp53 to a pathway involving WAVE2 and Rac. Interaction of IRSp53 with Tiam1, stimulated by Ras activation, leads to preferential binding of IRSp53 to WAVE2 and Rac-GTP. WAVE2 assembles in a protein complex with multiple regulatory proteins, including Abi1 and Rac effector proteins Sra-1/Pir121 and Nap1 (Nck-associated protein). These proteins regulate WAVE function with respect to the Arp2/3 complex and actin polymerization, although their precise roles in terms of positive and negative regulation are still being elucidated. The generation of Rac-GTP at the complex by Tiam1 triggers Arp2/3-mediated polymerization of actin monomers and changes in actin morphology characteristic of Rac signaling.
